Compound: Alcoifosfamide
KEGG compound C16558

## Properties
- Formula: C7H17Cl2N2O3P
- Exact mass: 278.0354
- Mol weight: 279.10

## Reactions
- Aldoifosfamide <=> Alcoifosfamide (R08290)

## Pathways
- Drug metabolism - cytochrome P450 (map00982)

## Cross-references
- PubChem: 51090887
- NIKKAJI: J2.803.703A
